MNXR179962: Aldehyde:NAD+ oxidoreductase

Reaction: NADH + 2 ADP + Carboxylic acid = an aldehyde + NAD(+) + H2O
Not balanced or not checked.
Compounds:
- NADH (MNXM10; chebi:57945), C21H27N7O14P2, charge -2, SMILES NC(=O)C1=CN([C@@H]2O[C@H](COP(=O)([O-])OP(=O)([O-])OC[C@H]3O[C@@H](N4C=NC5=C4N=CN=C5N)[C@H](O)[C@@H]3O)[C@@H](O)[C@H]2O)C=CC1
- ADP (MNXM40333; chebi:456216), C10H12N5O10P2, charge -3, SMILES NC1=NC=NC2=C1N=CN2[C@@H]1O[C@H](COP(=O)([O-])OP(=O)([O-])[O-])[C@@H](O)[C@H]1O
- Carboxylic acid (MNXM739620; seedM:cpd00049), CHO2*, charge 0, SMILES [*]C(=O)O[H]
- an aldehyde (MNXM277; chebi:17478), CHO*, charge 0, SMILES [*]C=O
- NAD(+) (MNXM8; chebi:57540), C21H26N7O14P2, charge -1, SMILES NC(=O)C1=CC=C[N+]([C@@H]2O[C@H](COP(=O)([O-])OP(=O)([O-])OC[C@H]3O[C@@H](N4C=NC5=C4N=CN=C5N)[C@H](O)[C@@H]3O)[C@@H](O)[C@H]2O)=C1
- H2O (WATER; mnx:WATER), H2O, charge 0, SMILES [H]O[H]
EC numbers: 1.2.1.3 (aldehyde dehydrogenase (NAD(+)))

The same reaction in each source database:
- ModelSEED rxn31647 (Aldehyde:NAD+ oxidoreductase; R00538_c): H2O + NAD + RCHO = NADH + 2 ADP + Carboxylic acid
